A compound

[Properties]
- Formula: C4H5NO4
- Exact mass: 131.0219
- Mol weight: 131.09

[Reactions]
- L-Aspartate + Oxygen <=> this compound + Hydrogen peroxide (R00481, EC 1.4.3.16)
- Quinolinate + 2 H2O + Orthophosphate <=> this compound + Glycerone phosphate (R04292, EC 2.5.1.72)
- L-Aspartate + NADP+ <=> this compound + NADPH + H+ (R07407, EC 1.4.1.21)
- L-Aspartate + NAD+ <=> this compound + NADH + H+ (R07410, EC 1.4.1.21, 1.4.1.29)
- this compound + H2O <=> Oxaloacetate + Ammonia (R13023, EC 1.4.1.21)
- D-erythro-3-Hydroxyaspartate <=> this compound + H2O (R13464, EC 4.2.1.184)

[Pathways]
- Glyoxylate and dicarboxylate metabolism (map00630)
- Nicotinate and nicotinamide metabolism (map00760)
- Metabolic pathways (map01100)
- Microbial metabolism in diverse environments (map01120)
- Biosynthesis of cofactors (map01240)

[Modules]
- NAD biosynthesis, aspartate => quinolinate => NAD (M00115)

[Classification]
- Lipids > FA  Fatty acyls > FA01 Fatty Acids and Conjugates > FA0117 Dicarboxylic acids

This compound is Iminoaspartate.
KEGG compound C05840
Also called: Iminoaspartic acid; Iminosuccinate; 2-Iminosuccinate; 2-Iminobutanedioic acid

[Cross-references]
- PubChem: 8133
- LIPIDMAPS: LMFA01170110
- KNApSAcK: C00007565
- NIKKAJI: J1.894.303D
